Strategies evolved by Staphylococcus aureus to counteract innate immune response
Bacterial Toxins as Pathogen Weapons Against Phagocytes. Ana do Vale, et al. Front Microbiol. 2016;7:42. PMC4734073, F4

Strategies evolved by Staphylococcus aureus to counteract innate immune response. (A) Secreted bacterial factors that inhibit neutrophils extravasation, chemotaxis and activation. Neutrophil rolling is modulated by staphylococcal superantigen-like 5 (SSL5) that binds P-selectin glycoprotein ligand-1 (PSGL-1), blocking its interaction with P-selectin. The adhesion of neutrophils to the endothelium and consequent transmigration is inhibited by extracellular adherence protein (Eap), which binds to intercellular adhesion molecule 1 (ICAM-1). In addition to inhibiting PSGL-1, SSL5 inhibits neutrophil responses to chemokines and to anaphylatoxins, by binding to different chemokine receptors. Several staphylococcal molecules impair neutrophil chemotaxis and important co-signaling events during migration and phagocytosis: chemotaxis-inhibitor protein of S. aureus (CHIPS) binds and inhibits formyl peptide receptor 1 (FPR1) and C5a receptor (C5aR); formyl peptide receptor-like 1 inhibitor (FLIPr)-like inhibit FPR1; FLIPr and FLIPr-like inhibit FPR2; staphopain (ScpA) cleaves Chemokine (C–X–C Motif) Receptor 2 (CXCR2); staphylococcal SSL3 inhibits toll-like receptor 2 (TLR2)-mediated signaling, the bicomponent leukocidins Panton-Valentine leukocidin (PVL), gamma-hemolysin (Hlg) ABC, leukocidin (Luk) FM, Luk GH/AB, and Luk DE interact with chemoattractant receptors of the G-protein-coupled receptor (GPCR) family. Both Hla and Luk GH/AB induce cell lysis by binding ADAM metallopeptidase domain 10 (ADAM10) and CD11b, respectively. The cytolytic peptides phenol-soluble modulins (PSMs) have an amphipathic alpha-helical region that likely contributes to their lytic activity, presumably by membrane insertion and pore formation. (B) Secreted bacterial factors that inhibit opsonization and phagocytosis by neutrophils. The secreted metalloprotease aureolysin inhibits phagocytosis and killing of bacteria by neutrophils by cleaving C3. Staphylococcal complement inhibitor (SCIN), SCIN-B, and SCIN-C associate with and inhibits C3 convertase, thereby preventing the production of C3a, C3b, and further C5a and consequently interfering with complement activation. The extracellular fibrinogen binding protein (EFB) and the extracellular complement-binding protein (ECB) also inhibit complement activation by inactivating C5 convertase and staphylococcal SSL7 targets C5. Staphylococcal binder of immunoglobulin (SBI) affect both the function of complement and immunoglobulin binding, blocking the classical complement activation pathway, and associates with C3 inhibiting the alternative pathway. Staphylokinase (SAK) forms enzymatically active complexes with C3b blocking complement activation. Staphylococcal SSL10 binds IgG, affecting Fc receptor (FcR) recognition and complement activation.

Possible Homo sapiens genes, matched automatically to the figure's text: CXCL3, CXCR2, FPR2, TLR2, ADAM10, ICAM1, C3, SCIN, C5
